a neolactoside VI(3)-alpha-NeuNAc-nLc6Cer(d18:1(4E)) + GDP-beta-L-fucose = a neolactoside VI(3)-alpha-NeuAc,III(3)-alpha-Fuc-nLc6Cer(d18:1(4E)) + GDP + H(+)
Rhea reaction RHEA:83519

Left side:
- a neolactoside VI(3)-alpha-NeuNAc-nLc6Cer(d18:1(4E)) [N-acetyl-α-neuraminosyl-(2→3)-β-D-galactosyl-(1→4)-N-acetyl-β-D-glucosaminyl-(1→3)-β-D-galactosyl-(1→4)-N-acetyl-β-D-glucosaminyl-(1→3)-β-D-galactosyl-(1→4)-β-D-glucosyl-(1↔1')-ceramide(d18:1(4E))(1−)]: CHEBI:144452; formula C70H118N4O41R, charge -1; SMILES *C(=O)N[C@@H](CO[C@@H]1O[C@H](CO)[C@@H](O[C@@H]2O[C@H](CO)[C@H](O)[C@H](O[C@@H]3O[C@H](CO)[C@@H](O[C@@H]4O[C@H](CO)[C@H](O)[C@H](O[C@@H]5O[C@H](CO)[C@@H](O[C@@H]6O[C@H](CO)[C@H](O)[C@H](O[C@]7(C(=O)[O-])C[C@H](O)[C@@H](NC(C)=O)[C@H]([C@H](O)[C@H](O)CO)O7)[C@H]6O)[C@H](O)[C@H]5NC(C)=O)[C@H]4O)[C@H](O)[C@H]3NC(C)=O)[C@H]2O)[C@H](O)[C@H]1O)[C@H](O)/C=C/CCCCCCCCCCCCC
- GDP-beta-L-fucose [GDP-β-L-fucose(2−)]: CHEBI:57273; formula C16H23N5O15P2, charge -2; SMILES C[C@@H]1O[C@H](OP(=O)([O-])OP(=O)([O-])OC[C@H]2O[C@@H](n3cnc4c(=O)[nH]c(N)nc43)[C@H](O)[C@@H]2O)[C@@H](O)[C@H](O)[C@@H]1O
Right side:
- a neolactoside VI(3)-alpha-NeuAc,III(3)-alpha-Fuc-nLc6Cer(d18:1(4E)) [N-acetyl-α-neuraminosyl-(2→3)-β-D-galactosyl-(1→4)-N-acetyl-β-D-glucosaminyl-(1→3)-β-D-galactosyl-(1→4)-[α-L-Fuc-(1→3)]-N-acetyl-β-D-glucosaminyl-(1→3)-β-D-galactosyl-(1→4)-β-D-glucosyl-(1↔1')-ceramide(d18:1(4E))(1−)]: CHEBI:144931; formula C76H128N4O45R, charge -1; SMILES *C(=O)N[C@@H](CO[C@@H]1O[C@H](CO)[C@@H](O[C@@H]2O[C@H](CO)[C@H](O)[C@H](O[C@@H]3O[C@H](CO)[C@@H](O[C@@H]4O[C@H](CO)[C@H](O)[C@H](O[C@@H]5O[C@H](CO)[C@@H](O[C@@H]6O[C@H](CO)[C@H](O)[C@H](O[C@]7(C(=O)[O-])C[C@H](O)[C@@H](NC(C)=O)[C@H]([C@H](O)[C@H](O)CO)O7)[C@H]6O)[C@H](O)[C@H]5NC(C)=O)[C@H]4O)[C@H](O[C@@H]4O[C@@H](C)[C@@H](O)[C@@H](O)[C@@H]4O)[C@H]3NC(C)=O)[C@H]2O)[C@H](O)[C@H]1O)[C@H](O)/C=C/CCCCCCCCCCCCC
- GDP [GDP(3−)]: CHEBI:58189; formula C10H12N5O11P2, charge -3; SMILES Nc1nc2c(ncn2[C@@H]2O[C@H](COP(=O)([O-])OP(=O)([O-])[O-])[C@@H](O)[C@H]2O)c(=O)[nH]1
- H(+) [hydron]: CHEBI:15378; formula H, charge 1; SMILES [H+]
Reaction SMILES (left to right): *C(=O)N[C@@H](CO[C@@H]1O[C@H](CO)[C@@H](O[C@@H]2O[C@H](CO)[C@H](O)[C@H](O[C@@H]3O[C@H](CO)[C@@H](O[C@@H]4O[C@H](CO)[C@H](O)[C@H](O[C@@H]5O[C@H](CO)[C@@H](O[C@@H]6O[C@H](CO)[C@H](O)[C@H](O[C@]7(C(=O)[O-])C[C@H](O)[C@@H](NC(C)=O)[C@]([H])([C@H](O)[C@H](O)CO)O7)[C@H]6O)[C@H](O)[C@H]5NC(C)=O)[C@H]4O)[C@H](O)[C@H]3NC(C)=O)[C@H]2O)[C@H](O)[C@H]1O)[C@H](O)/C=C/CCCCCCCCCCCCC.C[C@@H]1O[C@H](OP(=O)([O-])OP(=O)([O-])OC[C@H]2O[C@@H](N3/C=N\C4=C3N=C(N)NC4=O)[C@H](O)[C@@H]2O)[C@@H](O)[C@H](O)[C@@H]1O>>*C(=O)N[C@@H](CO[C@@H]1O[C@H](CO)[C@@H](O[C@@H]2O[C@H](CO)[C@H](O)[C@H](O[C@@H]3O[C@H](CO)[C@@H](O[C@@H]4O[C@H](CO)[C@H](O)[C@H](O[C@@H]5O[C@H](CO)[C@@H](O[C@@H]6O[C@H](CO)[C@H](O)[C@H](O[C@]7(C(=O)[O-])C[C@H](O)[C@@H](NC(C)=O)[C@]([H])([C@H](O)[C@H](O)CO)O7)[C@H]6O)[C@H](O)[C@H]5NC(C)=O)[C@H]4O)[C@H](O[C@@H]4O[C@@H](C)[C@@H](O)[C@@H](O)[C@@H]4O)[C@H]3NC(C)=O)[C@H]2O)[C@H](O)[C@H]1O)[C@H](O)/C=C/CCCCCCCCCCCCC.NC1=NC2=C(N=CN2[C@@H]2O[C@H](COP(=O)([O-])OP(=O)([O-])[O-])[C@@H](O)[C@H]2O)C(=O)N1.[H+]
Status: preliminary, chemically balanced.
Comment: Inferred from experimental evidence in RHEA:48352
Specific form of: a neolactoside VI(3)-alpha-NeuNAc-nLc6Cer + GDP-beta-L-fucose = a neolactoside VI(3)-alpha-NeuAc,III(3)-alphaFuc-nLc6Cer + GDP + H(+) (RHEA:48352)
